Mephenytoin
Homo sapiens, Comparative Toxicogenomics Database, MeSH D008617

Mephenytoin results in decreased activity of protein:
- CYP2B6 (PMID 9241656)
- CYP2C19 (PMID 12467917)

Interactions in context:
- CYP2B6 protein results in decreased methylation of Mephenytoin (PMID 12433797)
- CYP2B6 protein results in increased metabolism of Mephenytoin (PMID 12464242)
- Mephenytoin inhibits the reaction [CYP2B6 protein results in decreased ethylation of 7-ethoxy-4-trifluoromethylcoumarin] (PMID 9241656)
- Mephenytoin inhibits the reaction [CYP2B6 protein results in increased chemical synthesis of 7-hydroxy-4-trifluoromethylcoumarin] (PMID 9241656)
- Mephenytoin inhibits the reaction [[isoimperatorin co-treated with NADP] results in decreased activity of CYP2B6 protein] (PMID 25500267)
- CYP2C protein results in increased hydroxylation of Mephenytoin (PMID 9195021)
- 4-amino-2-phenoxymethanesulfonanilide inhibits the reaction [CYP2C19 protein results in increased oxidation of Mephenytoin] (PMID 19053182)
- CYP2C19 gene SNP affects the hydroxylation of Mephenytoin (PMID 9170147)
- CYP2C19 protein affects the hydroxylation of Mephenytoin (PMID 9170147)
- CYP2C19 protein affects the metabolism of Mephenytoin (PMID 3577206)
- CYP2C19 protein results in increased hydroxylation of Mephenytoin (PMID 12433797, 12637241, 15258107)
- CYP2C19 protein results in increased hydroxylation of Mephenytoin analog (PMID 34910929)
- [CYP2C19 protein results in increased hydroxylation of Mephenytoin] which results in increased chemical synthesis of 4-hydroxymephenytoin (PMID 35748891)
- CYP2C19 protein results in increased metabolism of Mephenytoin (PMID 11907490, 12401345, 12464242)
- [CYP2C19 protein results in increased metabolism of Mephenytoin] which results in increased chemical synthesis of 4-hydroxymephenytoin (PMID 25084468, 35366062)
- CYP2C19 protein results in increased oxidation of Mephenytoin (PMID 17478480, 19053182, 21964418)
- Fluoxetine inhibits the reaction [CYP2C19 protein results in increased hydroxylation of Mephenytoin] (PMID 22652334)
- Fluoxetine inhibits the reaction [CYP2C19 protein results in increased metabolism of Mephenytoin] (PMID 21915887)
- GH1 protein inhibits the reaction [CYP2C19 protein results in increased metabolism of Mephenytoin] (PMID 11907490)
- Lansoprazole inhibits the reaction [CYP2C19 protein results in increased hydroxylation of Mephenytoin] (PMID 15258107)
- Mephenytoin inhibits the reaction [CYP2C19 protein results in increased metabolism of 4,5-dihydropyrazole-1,5-dicarboxylic acid 1-((4-chlorophenyl)-amide) 5-(2-oxo-2H-(1,3')bipyridinyl-6'-yl)-amide] (PMID 19697924)
- [Mephenytoin results in decreased activity of CYP2C19 protein] which results in decreased degradation of vanoxerine (PMID 11502731)
- methyl 2-(2-acetoxy-6,7-dihydrothieno(3,2-c)pyridin-5(4H)-yl)-2-(2-chlorophenyl)acetate inhibits the reaction [CYP2C19 protein results in increased hydroxylation of Mephenytoin analog] (PMID 34910929)
- Omeprazole inhibits the reaction [CYP2C19 protein results in increased hydroxylation of Mephenytoin] (PMID 15258107)
- Omeprazole inhibits the reaction [CYP2C19 protein results in increased metabolism of Mephenytoin] (PMID 21915887)
- Pantoprazole inhibits the reaction [CYP2C19 protein results in increased hydroxylation of Mephenytoin] (PMID 15258107)
- perfluorooctane sulfonic acid inhibits the reaction [CYP2C19 protein results in increased oxidation of Mephenytoin] (PMID 21964418)
- rabeprazole-thioether inhibits the reaction [CYP2C19 protein results in increased hydroxylation of Mephenytoin] (PMID 15258107)
- Resveratrol inhibits the reaction [CYP2C19 protein results in increased metabolism of Mephenytoin] (PMID 12569440)
- sitaxsentan inhibits the reaction [CYP2C19 protein results in increased metabolism of Mephenytoin] (PMID 23721565)
- Ticlopidine inhibits the reaction [CYP2C19 protein results in increased hydroxylation of Mephenytoin] (PMID 22652334)
- Ticlopidine inhibits the reaction [CYP2C19 protein results in increased metabolism of Mephenytoin] (PMID 16049126, 23850985)
- Tranylcypromine inhibits the reaction [CYP2C19 protein results in increased metabolism of Mephenytoin] (PMID 12569440, 28119166)
- Ursolic Acid inhibits the reaction [CYP2C19 protein results in increased metabolism of Mephenytoin] (PMID 15043991)
- zafirlukast inhibits the reaction [CYP2C19 protein results in increased metabolism of Mephenytoin] (PMID 15370959)
- Mephenytoin binds to and results in increased activity of NR1I2 protein (PMID 15039302)

Effects on cell and tissue processes:
- [1,3-cyclohexanedione analog results in increased negative regulation of monooxygenase activity] which results in decreased oxidation of Mephenytoin, in Microsomes, Liver (PMID 28726718)
- [[1,3-cyclohexanedione analog results in increased negative regulation of monooxygenase activity] which results in decreased oxidation of Mephenytoin] which results in decreased chemical synthesis of 4-hydroxymephenytoin, in Microsomes, Liver (PMID 28726718)
- [[Acetylcysteine co-treated with N(alpha)-acetyllysine] results in increased negative regulation of monooxygenase activity] which results in decreased oxidation of Mephenytoin, in Microsomes, Liver (PMID 28726718)
- [[[Acetylcysteine co-treated with N(alpha)-acetyllysine] results in increased negative regulation of monooxygenase activity] which results in decreased oxidation of Mephenytoin] which results in decreased chemical synthesis of 4-hydroxymephenytoin, in Microsomes, Liver (PMID 28726718)
- [Acetylcysteine results in increased negative regulation of monooxygenase activity] which results in decreased oxidation of Mephenytoin, in Microsomes, Liver (PMID 28726718)
- [[Acetylcysteine results in increased negative regulation of monooxygenase activity] which results in decreased oxidation of Mephenytoin] which results in decreased chemical synthesis of 4-hydroxymephenytoin, in Microsomes, Liver (PMID 28726718)
- [Ascorbic Acid results in increased negative regulation of monooxygenase activity] which results in decreased oxidation of Mephenytoin, in Microsomes, Liver (PMID 28726718)
- [[Ascorbic Acid results in increased negative regulation of monooxygenase activity] which results in decreased oxidation of Mephenytoin] which results in decreased chemical synthesis of 4-hydroxymephenytoin, in Microsomes, Liver (PMID 28726718)
- [Dithiothreitol results in increased negative regulation of monooxygenase activity] which results in decreased oxidation of Mephenytoin, in Microsomes, Liver (PMID 28726718)
- [[Dithiothreitol results in increased negative regulation of monooxygenase activity] which results in decreased oxidation of Mephenytoin] which results in decreased chemical synthesis of 4-hydroxymephenytoin, in Microsomes, Liver (PMID 28726718)
- [Mercaptoethanol results in increased negative regulation of monooxygenase activity] which results in decreased oxidation of Mephenytoin, in Microsomes, Liver (PMID 28726718)
- [[Mercaptoethanol results in increased negative regulation of monooxygenase activity] which results in decreased oxidation of Mephenytoin] which results in decreased chemical synthesis of 4-hydroxymephenytoin, in Microsomes, Liver (PMID 28726718)
- [morpholine results in increased negative regulation of monooxygenase activity] which results in decreased oxidation of Mephenytoin, in Microsomes, Liver (PMID 28726718)
- [[morpholine results in increased negative regulation of monooxygenase activity] which results in decreased oxidation of Mephenytoin] which results in decreased chemical synthesis of 4-hydroxymephenytoin, in Microsomes, Liver (PMID 28726718)
- [N-methylpiperidine results in increased negative regulation of monooxygenase activity] which results in decreased oxidation of Mephenytoin, in Microsomes, Liver (PMID 28726718)
- [[N-methylpiperidine results in increased negative regulation of monooxygenase activity] which results in decreased oxidation of Mephenytoin] which results in decreased chemical synthesis of 4-hydroxymephenytoin, in Microsomes, Liver (PMID 28726718)
- [thiocyanate results in increased negative regulation of monooxygenase activity] which results in decreased oxidation of Mephenytoin, in Microsomes, Liver (PMID 28726718)
- [[thiocyanate results in increased negative regulation of monooxygenase activity] which results in decreased oxidation of Mephenytoin] which results in decreased chemical synthesis of 4-hydroxymephenytoin, in Microsomes, Liver (PMID 28726718)
- [tris(2-carboxyethyl)phosphine results in increased negative regulation of monooxygenase activity] which results in decreased oxidation of Mephenytoin, in Microsomes, Liver (PMID 28726718)
- [[tris(2-carboxyethyl)phosphine results in increased negative regulation of monooxygenase activity] which results in decreased oxidation of Mephenytoin] which results in decreased chemical synthesis of 4-hydroxymephenytoin, in Microsomes, Liver (PMID 28726718)
- [Ethylmaleimide results in increased positive regulation of monooxygenase activity] which results in increased oxidation of Mephenytoin, in Microsomes, Liver (PMID 28726718)
- [[Ethylmaleimide results in increased positive regulation of monooxygenase activity] which results in increased oxidation of Mephenytoin] which results in increased chemical synthesis of 4-hydroxymephenytoin, in Microsomes, Liver (PMID 28726718)
- [N-methylmaleimide results in increased positive regulation of monooxygenase activity] which results in increased oxidation of Mephenytoin, in Microsomes, Liver (PMID 28726718)
- [[N-methylmaleimide results in increased positive regulation of monooxygenase activity] which results in increased oxidation of Mephenytoin] which results in increased chemical synthesis of 4-hydroxymephenytoin, in Microsomes, Liver (PMID 28726718)
